MNXR121500: reaction in the MetaNetX namespace

Reaction: NADH (MNXM10) + 3-carboxy-6-(methylsulfanyl)-2-oxohexanoate (MNXM164245) + H(+) (MNXM1) = 3-(3-methylsulfanyl)propylmalate (MNXM5503) + NAD(+) (MNXM8)
Mass and charge balanced.
Compounds:
- NADH (MNXM10; chebi:57945), C21H27N7O14P2, charge -2, SMILES NC(=O)C1=CN([C@@H]2O[C@H](COP(=O)([O-])OP(=O)([O-])OC[C@H]3O[C@@H](N4C=NC5=C4N=CN=C5N)[C@H](O)[C@@H]3O)[C@@H](O)[C@H]2O)C=CC1
- 3-carboxy-6-(methylsulfanyl)-2-oxohexanoate (MNXM164245; metacycM:CPD-19491), C8H10O5S, charge -2, SMILES CSCCCC(C(=O)[O-])C(=O)C(=O)[O-]
- H(+) (MNXM1; mnx:PROTON), H, charge 1, SMILES [H+]
- 3-(3-methylsulfanyl)propylmalate (MNXM5503; chebi:133501), C8H12O5S, charge -2, SMILES CSCCCC(C(=O)[O-])C(O)C(=O)[O-]
- NAD(+) (MNXM8; chebi:57540), C21H26N7O14P2, charge -1, SMILES NC(=O)C1=CC=C[N+]([C@@H]2O[C@H](COP(=O)([O-])OP(=O)([O-])OC[C@H]3O[C@@H](N4C=NC5=C4N=CN=C5N)[C@H](O)[C@@H]3O)[C@@H](O)[C@H]2O)=C1

The same reaction in each source database:
- MetaCyc RXN-18208: 3-[(3'-methylsulfanyl)propyl]malate + NAD+ <=> 3-carboxy-6-(methylsulfanyl)-2-oxohexanoate + NADH + H+
- ModelSEED rxn47128: NAD + 3-(3'-Methylthio)propylmalate = NADH + H+ + 3-carboxy-6-(methylsulfanyl)-2-oxohexanoate
